Sulfur energy metabolism and physiological interaction scheme of E. rectale and B. wadsworthia in the human gut
Sulfoquinovose is a select nutrient of prominent bacteria and a source of hydrogen sulfide in the human gut. Buck T. Hanson, et al. ISME J. 2021 Sep;15(9):2779-2791. PMC8397734, F4

SQDG present in green vegetables enters the intestine as a common component of the human diet. Sulfoquinovosidases [], encoded by yihQ/sftG, cleave the glycosidic linkage of the lipid tail to liberate SQ, which is then in most individuals fermented mainly by E. rectale to DHPS, acetate, and likely also to formate or H2 and CO2. Further plant-derived compounds, such as amylopectin, xylooligosaccharides and other carbohydrates, may also be catabolized and fermented by E. rectale. Other Firmicutes with the SFT pathway (grey) such as members of the genera Faecalibacterium, Roseburia, and Clostridium can also function as primary SQ degraders in some individuals. Some Proteobacteria such as E. coli may catabolize SQ via the sulfo-EMP pathway. B. wadsworthia cleaves the C–S bond in DHPS via a DHPS-sulfite lyase to produce sulfite for dissimilatory reduction to H2S gas coupled to oxidation of, e.g., formate, lactate, and hydrogen, while hydroxyacetone and also acetate are excreted. In few individuals, also Desulfovibrio piger uses DHPS as substrate for anaerobic sulfite respiration. Taurine is present in dietary meat/fish and is liberated from host-secreted taurocholic acids by microbial bile salt hydrolases (encoded by bsh), and thus far was considered the sole major source of sulfonate-sulfur for respiration and H2S production by B. wadsworthia in the human intestine. H2S and short-chain fatty acids are utilized by colonic epithelial cells as energy sources, act as signaling molecules, and are absorbed and further distributed by the host via the bloodstream [–]. Excessive concentrations of H2S gas can break the mucus layer in the colon by reduction of Muc2-mucin disulfide bonds to trisulfides [], thereby allowing bacteria to penetrate the mucus layer and interact with the host epithelial lining. Arrows colored in black represent previously described metabolic pathways, while those in dark red represent pathways revealed in this study. SQDG sulfoquinovosyl diacylglycerol, SQ sulfoquinovose (6-deoxy-6-sulfoglucose), SF 6-deoxy-6-sulfofructose, G3P glyceraldehyde-3-phosphate, F6P fructose-6-phosphate, FBP fructose-1,6-bisphosphate, DHAP dihydroxyacetone phosphate, SLA 3-sulfolactaldehyde, DHPS 2,3-dihydroxypropane-1-sulfonate, HA hydroxyacetone. This figure was created using Biorender.com.

Possible Homo sapiens genes, matched automatically to the figure's text: DHPS, SLA, MUC2
